Taf10 (MGI:MGI:1346320)
Organism: Mus musculus
Type: Gene Ontology causal activity model

Annotated activities:
- Taf10 has DNA binding [direct assay: PMID 18722179]
- Taf10 acts causally upstream of or within regulation of DNA-templated transcription [author statement supported by traceable reference: PMID 10469660]
- Taf10 acts causally upstream of or within protein-containing complex assembly [mutant phenotype: PMID 18722179]
- Taf10 acts causally upstream of or within regulation of DNA binding [mutant phenotype: PMID 18722179]
- Taf10 acts causally upstream of or within apoptotic process [mutant phenotype: PMID 10469660]
- Taf10 acts causally upstream of or within G1/S transition of mitotic cell cycle [mutant phenotype: PMID 10469660]
- Taf10 acts causally upstream of or within liver development [mutant phenotype: PMID 18722179]
- Taf10 acts causally upstream of or within embryo development [mutant phenotype: PMID 18722179]
- Taf10 acts causally upstream of or within multicellular organism growth [mutant phenotype: PMID 22323595]
- Taf10 acts causally upstream of or within hepatocyte differentiation [mutant phenotype: PMID 18722179]
- Taf10 acts causally upstream of or within regulation of gene expression [mutant phenotype: PMID 18722179]
- Taf10 has promoter-specific chromatin binding; occurs in liver [direct assay: PMID 22323595]
- Taf10 has protein binding; input Ercc1; occurs in liver; occurs in nucleus [physical interaction: PMID 22323595]
Other statements:
- Taf10 (located in nucleus (part of liver)) [direct assay: PMID 22323595]
- Taf10 (located in nucleus (part of spermatid)) [direct assay: PMID 12665565]
- Taf10 (located in nucleus (part of spermatocyte)) [direct assay: PMID 12665565]
- Taf10 (located in nucleus) [direct assay: PMID 18722179]
- Taf10 (part of transcription factor TFIID complex) [author statement supported by traceable reference: PMID 10469660]